Organism: Homo sapiens
Source: CORUM
Cell line: HeLa cells
Purification: coimmunoprecipitation; fluorescence technology
Reference: PMID 32479628

Subunits (3):
- NOL11 (nucleolar protein 11): Nucleolar protein 11
- UTP4 (UTP4 small subunit processome component): U3 small nucleolar RNA-associated protein 4 homolog
- WDR43 (WD repeat domain 43): WD repeat-containing protein 43

Complex: NOL11-UTP4-WDR43 complex
This complex, referred to here as the NWC (NOL11-WDR43-Cirhin) complex, exists in nucleoli during interphase and translocates to the periphery of mitotic chromosomes, i.e., perichromosomal regions. During mitotic progression, both the congression of chromosomes to the metaphase plate and sister chromatid cohesion are impaired in the absence of the NWC complex, as it is required for the centromeric enrichment of Aurora B and the associating phosphorylation of histone H3 at threonine 3. These results reveal the characteristics of a novel protein complex consisting of nucleolar proteins, which is required for regulating kinetochores and centromeres to ensure faithful chromosome segregation.(PMID:32479628)
Synonyms: NOL11-WDR43-Cirhin complex, NWC complex
Functions: nucleolus; chromosome segregation
